ModelSEED model template for Gram-positive bacteria, version 7. Each reaction is followed by the functional roles that bring it into a model.

O2 + H2O2 => 2 H+ + 2 O2- (rxn00206; conditional)
  requires: Manganese superoxide dismutase (EC 1.15.1.1) OR Superoxide dismutase [Fe] (EC 1.15.1.1) OR Superoxide dismutase [Cu-Zn] precursor (EC 1.15.1.1) OR Superoxide dismutase [Mn] (EC 1.15.1.1) OR Superoxide dismutase [Cu-Zn] (EC 1.15.1.1) OR superoxide dismutase [Fe-Zn] (EC 1.15.1.1) OR Superoxide dismutase [Mn/Fe] (EC 1.15.1.1)

The pathway above is Dormancy and Sporulation.